ornibactin C8, ornibactin C4, ornibactin C6 biosynthetic gene cluster from Burkholderia cenocepacia J2315 (MIBiG BGC0002569)

Organism: Burkholderia cenocepacia J2315 (NCBI taxon 216591)
Biosynthetic class: NRPS, Type I
Locus: AM747720.1, positions 1846454-1876827. Evidence linking the locus to the compound: Knock-out studies; Gene expression correlated with compound production
Annotation: completeness unknown, quality questionable.

Compounds
- ornibactin C8: SMILES CCCCCC(CC(=O)N(CCCC(C(=O)NC(C(C(=O)O)O)C(=O)NC(CO)C(=O)NC(CCCN(C=O)O)C(=O)NCCCCN)N)O)O; database ids npatlas:NPA015051
- ornibactin C4: SMILES CC(CC(=O)N(CCCC(C(=O)NC(C(C(=O)O)O)C(=O)NC(CO)C(=O)NC(CCCN(C=O)O)C(=O)NCCCCN)N)O)O; database ids npatlas:NPA008538
- ornibactin C6: SMILES CCCC(CC(=O)N(CCCC(C(=O)NC(C(C(=O)O)O)C(=O)NC(CO)C(=O)NC(CCCN(C=O)O)C(=O)NCCCCN)N)O)O; database ids npatlas:NPA002700

Genes, in cluster order
- orbS (BCAL1688, CAR51986.1): putative RNA polymerase sigma factor. predicted role: regulatory
- orbH (BCAL1689, CAR51987.1): MbtH-like protein. predicted role: biosynthetic, additional
- orbG (BCAL1690, CAR51988.1): putative dioxygenase. predicted role: biosynthetic; domain order TauD
- orbC (BCAL1691, CAR51989.1): putative iron transport-related ATP-binding protein. predicted role: transport
- orbD (BCAL1692, CAR51990.1): putative iron transport-related membrane protein. predicted role: transport
- orbF (BCAL1693, CAR51991.1): putative iron transport-related membrane protein
- orbB (BCAL1694, CAR51992.1): putative iron transport-related exported protein. predicted role: transport
- orbE (BCAL1695, CAR51993.1): ornibactin biosynthesis ABC transport protein. predicted role: transport
- orbI (BCAL1696, CAR51994.1): ornibactin biosynthesis non-ribosomal peptide synthase. predicted role: biosynthetic; domain order AMP-binding - PCP - Condensation_LCL - AMP-binding - PCP - Epimerization - TIGR01720 - Condensation_DCL - AMP-binding - PCP
- orbJ (BCAL1697, CAR51995.1): ornibactin biosynthesis non-ribosomal peptide synthase. predicted role: biosynthetic; domain order Condensation_LCL - AMP-binding - PCP - Condensation_LCL - PCP
- orbK (BCAL1698, CAR51996.1): ornibactin biosynthesis protein. predicted role: biosynthetic, additional
- pvdA (BCAL1699, CAR51997.1): putative L-ornithine 5-monooxygenase. predicted role: biosynthetic; domains Orn_monoox
- orbA (BCAL1700, CAR51998.1): ornibactin receptor precursor. predicted role: transport
- orbF (BCAL1701, CAR51999.1): ornibactin synthetase F
- orbL (BCAL1702, CAR52000.1): putative ornibactin biosynthesis protein. predicted role: biosynthetic, additional

References: PMID 16672617, doi:10.1128/JB.188.10.3631-3644.2006